EC 2.1.1.301: cypemycin N-terminal methyltransferase (BRENDA)
Reaction: 2 S-adenosyl-L-methionine + N-terminal L-alanine-[cypemycin] = 2 S-adenosyl-L-homocysteine + N-terminal N,N-dimethyl-L-alanine-[cypemycin]
Class: Transferases > Transferring one-carbon groups > Methyltransferases
Synonyms: alpha-N-methyltransferase, CypM, S-adenosyl methionine-dependent methyltransferase

Zhang, Q.; van der Donk, W.A. Catalytic promiscuity of a bacterial alpha-N-methyltransferase (2012), FEBS Lett., 586, 3391-3397.
Organisms: Streptomyces sp., Streptomyces sp. OH-4156
Natural substrates and products: S-adenosyl-L-methionine + N-terminal L-alanine-[cypemycin] -> S-adenosyl-L-homocysteine + N-terminal N,N-dimethyl-L-alanine-[cypemycin] [Streptomyces sp., Streptomyces sp. OH-4156]
Substrates and products: S-adenosyl-L-methionine + haloduracin -> ? [Streptomyces sp., Streptomyces sp. OH-4156]; S-adenosyl-L-methionine + L-Lys -> S-adenosyl-L-homocysteine + N6-methyl-L-lysine (the enzyme can also methylate the epsilon-amino group of L-Lys. Peptides with Lys in the first or second position from the N-terminus (entries 9-10) are not modified by the enzyme, but a peptide with a Lys at the C-terminus (entry 11) is methylated, with both di- and tetra-methylated products detected in the reaction mixture) [Streptomyces sp., Streptomyces sp. OH-4156]; S-adenosyl-L-methionine + nisin -> ? [Streptomyces sp., Streptomyces sp. OH-4156]
Function: metabolism (the enzyme is involved in the biosynthesis of the peptide antibiotic cypemycin) [Streptomyces sp.]
Names used: alpha-N-methyltransferase [Streptomyces sp.]; CypM [Streptomyces sp.]

Claesen, J.; Bibb, M. Genome mining and genetic analysis of cypemycin biosynthesis reveal an unusual class of posttranslationally modified peptides (2010), Proc. Natl. Acad. Sci. USA, 107, 16297-16302.
Organisms: Streptomyces sp., Streptomyces sp. OH-4156
Natural substrates and products: S-adenosyl-L-methionine + N-terminal L-alanine-[cypemycin] -> S-adenosyl-L-homocysteine + N-terminal N,N-dimethyl-L-alanine-[cypemycin] [Streptomyces sp., Streptomyces sp. OH-4156]
Names used: CypM [Streptomyces sp.]; S-adenosyl methionine-dependent methyltransferase [Streptomyces sp.]